Pathway: biotin biosynthesis
Organism: Aeromonas salmonicida (strain A449)

Class: Cofactor biosynthesis

Member: 8-amino-7-oxononanoate synthase, gene bioF (ASA_2876), UniProt A4SPR6, EC 2.3.1.47
  6-carboxyhexanoyl-[ACP] + L-alanine + H(+) = (8S)-8-amino-7-oxononanoate + holo-[ACP] + CO2 [RHEA:42288]
  Cofactors: pyridoxal 5'-phosphate
  Evidence for the pathway: by sequence model
Member: Pimeloyl-[acyl-carrier protein] methyl ester esterase, gene bioH (ASA_4098), UniProt A4ST17, EC 3.1.1.85
  6-carboxyhexanoyl-[ACP] methyl ester + H2O = 6-carboxyhexanoyl-[ACP] + methanol + H(+) [RHEA:42700]
  Location: Cytoplasm
  Function: The physiological role of BioH is to remove the methyl group introduced by BioC when the pimeloyl moiety is complete. It allows to synthesize pimeloyl-ACP via the fatty acid synthetic pathway through the hydrolysis of the ester bonds of pimeloyl-ACP esters.
  Evidence for the pathway: by sequence model

Sub-pathway: biotin from 7,8-diaminononanoate
Step 1 of 2: ATP-dependent dethiobiotin synthetase BioD, gene bioD (ASA_2874), UniProt A4SPR4, EC 6.3.3.3
  (7R,8S)-7,8-diammoniononanoate + CO2 + ATP = (4R,5S)-dethiobiotin + ADP + phosphate + 3 H(+) [RHEA:15805]
  Cofactors: Mg(2+)
  Location: Cytoplasm
  Evidence for the pathway: by sequence model
Step 2 of 2: Biotin synthase, gene bioB (ASA_2877), UniProt A4SPR7, EC 2.8.1.6
  (4R,5S)-dethiobiotin + (sulfur carrier)-SH + 2 reduced [2Fe-2S]-[ferredoxin] + 2 S-adenosyl-L-methionine = (sulfur carrier)-H + biotin + 2 5'-deoxyadenosine + 2 L-methionine + 2 oxidized [2Fe-2S]-[ferredoxin] [RHEA:22060]
  Cofactors: [4Fe-4S] cluster, [2Fe-2S] cluster
  Function: Catalyzes the conversion of dethiobiotin (DTB) to biotin by the insertion of a sulfur atom into dethiobiotin via a radical-based mechanism.
  Evidence for the pathway: by sequence model
